(3S)-3-hydroxy-4,4-dimethylbutanoyl-[ACPI domain within AprB PKS] (cpd48471) in ModelSEED biochemistry

formula C18H33N2O9PRS, charge -2; SMILES *[NH2+][C@@H](COP(=O)([O-])OCC(C)(C)[C@@H](O)C(=O)NCCC(=O)NCCSC(=O)C[C@H](O)C(C)(C)C)C(*)=O

MetaCyc 3-Hydroxy-4-4-Dimethyl-Butanoyl-AprB

Formed in:
- NADPH + 2 H+ + Malonyl-CoA + a holo ACPI domain within [AprB PKS] + pivaloyl-[ACP domain within AprA PKS] <=> NADP + CoA + CO2 + (3S)-3-hydroxy-4,4-dimethylbutanoyl-[ACPI domain within AprB PKS] + a holo ACP domain within [AprA PKS] (rxn57753)
Consumed in:
- H+ + Malonyl-CoA + (3S)-3-hydroxy-4,4-dimethylbutanoyl-[ACPI domain within AprB PKS] + a holo ACPII domain within [AprB PKS] <=> CoA + CO2 + (5S)-5-hydroxy-6,6-dimethyl-3-oxoheptanoyl-[ACPII domain within AprB PKS] + a holo ACPI domain within [AprB PKS] (rxn58032)